Drug: Fomepizole (JAN/USAN/INN)
KEGG drug D00707
Also called: Antizol (TN)

## Properties
- Formula: C4H6N2
- Exact mass: 82.0531
- Mol weight: 82.10

## Efficacy
- Antidote (ethyleneglycol, methanol), Alcohol dehydrogenase inhibitor

## Targets
- ADH

## Pathways of the targets
- Metabolism of xenobiotics by cytochrome P450 (hsa00980)

## Interactions
- CYP inhibition: CYP2D6, CYP2E1, CYP1A2, CYP2A6, CYP2C9, CYP3A4

## Class
- Metabolizing enzyme inhibitor
- DG01634  CYP1A2 inhibitor
- DG01525  CYP2A6 inhibitor
- DG01643  CYP2C9 inhibitor
- DG01645  CYP2D6 inhibitor
- DG02884  CYP2E1 inhibitor
- DG02852  CYP3A/CYP3A4 inhibitor
- DG01522  CYP3A4 inhibitor

## Classification
- Anatomical Therapeutic Chemical (ATC) classification > V VARIOUS > V03 ALL OTHER THERAPEUTIC PRODUCTS > V03A ALL OTHER THERAPEUTIC PRODUCTS > V03AB Antidotes > V03AB34 Fomepizole
- Therapeutic category of drugs in Japan > 3  Agents affecting metabolism > 39  Other agents affecting metabolism > 392  Antidotes > 3929  Others
- Drug groups > Metabolizing enzyme inhibitor > DG01634  CYP1A2 inhibitor
- Drug groups > Metabolizing enzyme inhibitor > DG01525  CYP2A6 inhibitor
- Drug groups > Metabolizing enzyme inhibitor > DG01643  CYP2C9 inhibitor
- Drug groups > Metabolizing enzyme inhibitor > DG01645  CYP2D6 inhibitor
- Drug groups > Metabolizing enzyme inhibitor > DG02884  CYP2E1 inhibitor
- Drug groups > Metabolizing enzyme inhibitor > DG02852  CYP3A/CYP3A4 inhibitor > DG01522  CYP3A4 inhibitor
- Target-based classification of drugs > Enzymes > Oxidoreductases (EC1) > Dehydrogenases > ADH
- New drug approvals in Japan [br08318.html] > Drugs with new active ingredients
- Drug metabolizing enzymes and transporters [br08309.html] > Drug metabolizing enzymes

## Comment
- Same as: C07837
- Therapeutic category: 3929
- ATC code: V03AB34
- Product: D00707<JP/US>

## Cross-references
- CAS: 7554-65-6
- PubChem: 7847772
- ChEBI: 5141
- PDB-CCD: 4PZ[PDBj]
- LigandBox: D00707
- J-GLOBAL: J35.396E
